Proposed model of immunopathogenesis of Borreliella burgdorferi during early cutaneous infection
Transcriptome Assessment of Erythema Migrans Skin Lesions in Patients With Early Lyme Disease Reveals Predominant Interferon Signaling. Adriana Marques, et al. J Infect Dis. 2018 Jan 1;217(1):158-167. PMC5853807, Figure 5

Proposed model of immunopathogenesis of Borreliella burgdorferi during early cutaneous infection. After deposition into the skin by the tick vector, B burgdorferi are detected by Toll-like receptors (TLRs) of resident innate immune cells, notably tissue macrophages (histiocytes) and dendritic cells (DCs), resulting in the expression of inflammatory cytokines that recruit leukocytes from the peripheral blood and drive the differentiation of interferon (IFN)-γ-expressing Th1 cells. Calprotectin, an antimicrobial heterodimer (S100A8/S100A9) secreted by keratinocytes, mononuclear cells, and granulocytes may contribute to immune cell recruitment. Some spirochetes are internalized by phagocytic immune cells, possibly via Fc gamma receptors (FCGR1A, FCGR1B), and elicit production of type I IFNs through endosomal TLRs and the IRF7 signaling pathway. Interferon-α and IFN-γ stimulate the expression of IFN-responsive genes through JAK/STAT signaling and, in combination, shape the development of IDO1-expressing tolerogenic DCs that drive the differentiation of regulatory T cells through tryptophan depletion. Borreliella burgdorferi may exploit the resulting localized immunosuppression to promote hematogenous dissemination to distal tissues. Symbols for genes with significantly elevated expression in EM biopsies relative to control skin are indicated in red font.

Text mining of the figure suggests these Homo sapiens genes: FOXP3, CD68, IL10, TLR1, TLR2, LILRB2, IRF7, LILRB3, IDO1, KMO, KYNU, CXCL9, CXCL10, CXCL11, CD4, S100A8, S100A9, MX1, JAK2, IFIT3, RSAD2
